Reaction: Enzyme-GMP complex + (5')ppPur-mRNA = GTase + G(5')pppPur-mRNA
Not balanced or not checked.

The same reaction in each source database:
- SABIO-RK: (5')ppPur-mRNA + Enzyme-GMP complex = G(5')pppPur-mRNA + GTase

Names: mRNA guanylyltransferase
EC numbers: 2.7.7.50 (mRNA guanylyltransferase)
Source identifiers: SABIO-RK 16001
MetaNetX MNXR195353
